adrenocorticotropin zinc
Homo sapiens, Comparative Toxicogenomics Database, MeSH C006418

Adrenocorticotropin zinc results in decreased secretion of protein:
- PRL (PMID 2803796)
